Organism: Pseudomonas syringae pv. syringae (strain B728a)

Sub-pathway: L-leucine from 3-methyl-2-oxobutanoate
Step 1 of 4: 2-isopropylmalate synthase, gene leuA (Psyr_1257), UniProt Q4ZX14, EC 2.3.3.13
  3-methyl-2-oxobutanoate + acetyl-CoA + H2O = (2S)-2-isopropylmalate + CoA + H(+) [RHEA:21524]
  Cofactors: Mg(2+)
  Location: Cytoplasm
  Function: Catalyzes the condensation of the acetyl group of acetyl-CoA with 3-methyl-2-oxobutanoate (2-ketoisovalerate) to form 3-carboxy-3-hydroxy-4-methylpentanoate (2-isopropylmalate).
  Evidence for the pathway: by sequence model
Step 2 of 4: 3-isopropylmalate dehydratase large subunit, gene leuC (Psyr_1983), UniProt Q4ZUZ6, EC 4.2.1.33
  (2R,3S)-3-isopropylmalate = (2S)-2-isopropylmalate [RHEA:32287]
  Cofactors: [4Fe-4S] cluster
  Function: Catalyzes the isomerization between 2-isopropylmalate and 3-isopropylmalate, via the formation of 2-isopropylmaleate.
  Evidence for the pathway: by sequence model
Step 2 of 4: 3-isopropylmalate dehydratase small subunit, gene leuD (Psyr_1984), UniProt Q4ZUZ5, EC 4.2.1.33
  (2R,3S)-3-isopropylmalate = (2S)-2-isopropylmalate [RHEA:32287]
  Evidence for the pathway: by sequence model
Step 3 of 4: 3-isopropylmalate dehydrogenase, gene leuB (Psyr_1985), UniProt Q4ZUZ4, EC 1.1.1.85
  (2R,3S)-3-isopropylmalate + NAD(+) = 4-methyl-2-oxopentanoate + CO2 + NADH [RHEA:32271]
  Cofactors: Mg(2+), Mn(2+)
  Location: Cytoplasm
  Evidence for the pathway: by sequence model

Pathway: L-leucine biosynthesis (amino-acid biosynthesis) in Pseudomonas syringae pv. syringae (strain B728a).
